Curated chemical-gene interactions, Comparative Toxicogenomics Database
Organism: Homo sapiens

The compound affects the localization of protein:
- AKT1, CDC42, PAK1 (PMID 15472119)

The compound results in increased activity of protein:
- AKT1, CDC42 (PMID 15472119)

Interactions in context:
- the compound metabolite inhibits the reaction [lipopolysaccharide, Escherichia coli O111 B4 results in increased secretion of CCL5 protein] (PMID 29348435)
- the compound metabolite inhibits the reaction [Nanotubes, Carbon results in increased secretion of CCL5 protein] (PMID 29348435)

Compound: 1-palmitoyl-2-arachidonyl-3-phosphorylcholine (MeSH C468114)
